yybP-ykoY regulon
Herpetosiphon aurantiacus ATCC 23779, RegPrecise 3

Regulator family: RF00080
Regulog: yybP-ykoY - Chloroflexia
Regulator type: RNA regulatory element
Size: 2 genes in 2 operons
Method: comparative genomics reconstruction; positions are relative to the first gene's start codon

Regulated operons:
- ykoY. Element: TACGTTCCGTTGGGG... at -181 (score 53.2). Genes: ykoY (Haur_1705): Membrane protein TerC, possibly involved in tellurium resistance.
- ykoY2. Element: ACGAACTGCATGGGG... at -212 (score 68.9). Genes: ykoY2 (Haur_0016): Membrane protein TerC, possibly involved in tellurium resistance.
